SH3RF1: innate immunity interactions
Curated in InnateDB. Organism: Homo sapiens.

- Phosphorylation of SH3RF1 by AKT1 (phosphorylation reaction; AKT1 as enzyme, SH3RF1 as enzyme target). in-gel kinase assay, PMID 17535800
- Phosphorylation of SH3RF1 by AKT2 (phosphorylation reaction; AKT2 as enzyme, SH3RF1 as enzyme target). in-gel kinase assay, PMID 17535800
- RAC1 interacts with SH3RF1 (physical association). pull down, PMID 17535800; affinity chromatography technology, PMID 22128169